# dl-Methylephedrine hydrochloride, dihydrocodeine phosphate, diprophylline, diphenhydramine salicylate, acetaminophen and bromovalerylurea
KEGG drug D08695
Also called: Coughcode N (TN)

Properties
- Component: dl-Methylephedrine hydrochloride, Dihydrocodeine phosphate, Diprophylline, Diphenhydramine salicylate, Acetaminophen, Bromovalerylurea

Efficacy
- Analgesic, Antipyretic, Antitussive

Metabolism
- Enzyme: UGT2B7, UGT2B4; CYP3A4, CYP2D6

Class
- Respiratory system agent
- DG03282  Ephedrine-containing preparation
- Metabolizing enzyme substrate
- DG01644  CYP2D6 substrate
- DG01633  CYP3A/CYP3A4 substrate
- DG02913  CYP3A4 substrate
- DG02924  UGT substrate
- DG03189  UGT2B4 substrate
- DG03190  UGT2B7 substrate

Classification
- Anatomical Therapeutic Chemical (ATC) classification > N NERVOUS SYSTEM > N02 ANALGESICS > N02A OPIOIDS > N02AA Natural opium alkaloids > N02AA58 Dihydrocodeine, combinations
- Therapeutic category of drugs in Japan > 2  Agents affecting individual organs > 22  Respiratory organ agents > 222  Antitussives > 2229  Others
- Drug groups > Respiratory system agent > DG03282  Ephedrine-containing preparation
- Drug groups > Metabolizing enzyme substrate > DG01644  CYP2D6 substrate
- Drug groups > Metabolizing enzyme substrate > DG01633  CYP3A/CYP3A4 substrate > DG02913  CYP3A4 substrate
- Drug groups > Metabolizing enzyme substrate > DG02924  UGT substrate > DG03189  UGT2B4 substrate
- Drug groups > Metabolizing enzyme substrate > DG02924  UGT substrate > DG03190  UGT2B7 substrate
- Drug metabolizing enzymes and transporters [br08309.html] > Drug metabolizing enzymes

Comment
- Dihydrocodeine phosphate is metabolized by UGT2B7, UGT2B4 with some contribution from CYP3A4 and CYP2D6.
- Therapeutic category: 2229
- ATC code: N02AA58
- Product: D08695<JP>

Cross-references
- PubChem: 96025378
